Differential Role of G Protein-Coupled Receptor Kinase 5 in Physiological Versus Pathological Cardiac Hypertrophy
Differential Role of G Protein-Coupled Receptor Kinase 5 in Physiological Versus Pathological Cardiac Hypertrophy. Christopher J. Traynham, et al. Circ Res. ;117(12):1001-1012. PMC4825669, F6a

(A) Ingenuity Pathway Analysis (IPA) illustrating genes upregulated (red) and downregulated (green) Post-TAC relative to Post-Swim in TgGRK5 mice with an emphasis on Connective Tissue Disorders, Organismal Injury and Abnormalities, Dermatological Diseases and Conditions. (B) IPA illustrating genes upregulated (red) and downregulated (green) Post-TAC relative to Post-Swim in TgGRK5 mice with an emphasis on Organismal Injury and Abnormalities, Cellular Development, Connective Tissue Development and Function. Lines with solid arrowheads represent direct interaction of molecules in signaling cascade. Lines with clear arrowheads represent auto-regulation in signaling cascade.

Candidate Homo sapiens genes, from OCR of the figure and alias matching: CEBPB, FRZB, FZD6, BUD31, LY6G5B, MYH4, DKK3, RCAN1, MEF2C, MYL7, GNAO1, GNB3, SCAND1, CYP2E1, VASN, WNT9A, FOS, GATM, MYH2, ADCY7, SFRP2, UBC, GPD1, APLNR, STAT3, TP53
